Relations of Homo sapiens LINC01567 in Comparative Toxicogenomics Database, through Pathway Commons

LINC01567 is affected by crocidolite asbestos [PMID 29523930].